Organism: Neisseria meningitidis serogroup B (strain ATCC BAA-335 / MC58)

Sub-pathway: isopentenyl diphosphate from 1-deoxy-D-xylulose 5-phosphate
Step 1 of 6: 1-deoxy-D-xylulose 5-phosphate reductoisomerase, gene dxr (NMB0184), UniProt Q9K1G8, EC 1.1.1.267
  1-deoxy-D-xylulose 5-phosphate + NADPH + H(+) => 2-C-methyl-D-erythritol 4-phosphate + NADP(+) [RHEA:13717]
  Cofactors: Mg(2+), Mn(2+)
  Evidence for the pathway: by sequence model
Step 2 of 6: 2-C-methyl-D-erythritol 4-phosphate cytidylyltransferase, gene ispD (NMB1513), UniProt Q9JYM4, EC 2.7.7.60
  2-C-methyl-D-erythritol 4-phosphate + CTP + H(+) = 4-CDP-2-C-methyl-D-erythritol + diphosphate [RHEA:13429]
  Evidence for the pathway: by sequence model
Step 3 of 6: 4-diphosphocytidyl-2-C-methyl-D-erythritol kinase, gene ispE (NMB0874), UniProt Q9JZW4, EC 2.7.1.148
  4-CDP-2-C-methyl-D-erythritol + ATP = 4-CDP-2-C-methyl-D-erythritol 2-phosphate + ADP + H(+) [RHEA:18437]
  Function: Catalyzes the phosphorylation of the position 2 hydroxy group of 4-diphosphocytidyl-2C-methyl-D-erythritol.
  Evidence for the pathway: by sequence model
Step 4 of 6: 2-C-methyl-D-erythritol 2,4-cyclodiphosphate synthase, gene ispF (NMB1512), UniProt Q9JYM5, EC 4.6.1.12
  4-CDP-2-C-methyl-D-erythritol 2-phosphate = 2-C-methyl-D-erythritol 2,4-cyclic diphosphate + CMP [RHEA:23864]
  Cofactors: a divalent metal cation
  Evidence for the pathway: by sequence model
Step 5 of 6: 4-hydroxy-3-methylbut-2-en-1-yl diphosphate synthase (flavodoxin), gene ispG (NMB1310), UniProt Q9JZ40, EC 1.17.7.3
  (2E)-4-hydroxy-3-methylbut-2-enyl diphosphate + oxidized [flavodoxin] + H2O + 2 H(+) = 2-C-methyl-D-erythritol 2,4-cyclic diphosphate + reduced [flavodoxin] [RHEA:43604]
  Cofactors: [4Fe-4S] cluster
  Function: Converts 2C-methyl-D-erythritol 2,4-cyclodiphosphate (ME-2,4cPP) into 1-hydroxy-2-methyl-2-(E)-butenyl 4-diphosphate.
  Evidence for the pathway: by sequence model
Step 6 of 6: 4-hydroxy-3-methylbut-2-enyl diphosphate reductase, gene ispH (NMB1831), UniProt P65192, EC 1.17.7.4
  isopentenyl diphosphate + 2 oxidized [2Fe-2S]-[ferredoxin] + H2O = (2E)-4-hydroxy-3-methylbut-2-enyl diphosphate + 2 reduced [2Fe-2S]-[ferredoxin] + 2 H(+) [RHEA:24488]
  dimethylallyl diphosphate + 2 oxidized [2Fe-2S]-[ferredoxin] + H2O = (2E)-4-hydroxy-3-methylbut-2-enyl diphosphate + 2 reduced [2Fe-2S]-[ferredoxin] + 2 H(+) [RHEA:24825]
  Cofactors: [4Fe-4S] cluster
  Function: Catalyzes the conversion of 1-hydroxy-2-methyl-2-(E)-butenyl 4-diphosphate (HMBPP) into a mixture of isopentenyl diphosphate (IPP) and dimethylallyl diphosphate (DMAPP). Acts in the terminal step of the DOXP/MEP pathway for isoprenoid precursor biosynthesis.
  Evidence for the pathway: by sequence model

Pathway: isopentenyl diphosphate biosynthesis via DXP pathway (isoprenoid biosynthesis) in Neisseria meningitidis serogroup B (strain ATCC BAA-335 / MC58).
